Tetrachlorodibenzodioxin
Pagrus major, Comparative Toxicogenomics Database, MeSH D013749

Tetrachlorodibenzodioxin results in increased expression of mRNA:
- AHR2, CYP1A (PMID 16987556)

Interactions in context:
- [Tetrachlorodibenzodioxin co-treated with AHR1 protein] results in increased expression of AHR2 mRNA (PMID 27188387)
- [Tetrachlorodibenzodioxin co-treated with AHR1 protein] results in increased expression of CYP1A mRNA (PMID 27188387)
- [Tetrachlorodibenzodioxin co-treated with AHR2 protein] results in increased expression of AHR2 mRNA (PMID 27188387, 27188387)
- [Tetrachlorodibenzodioxin co-treated with AHR2 protein] results in increased expression of CYP1A mRNA (PMID 27188387)
